A KEGG ortholog group

[Pathways]
Cell cycle - yeast (map04111)
Pathways in cancer (map05200)
Small cell lung cancer (map05222)

Name of this ortholog: cyclin-dependent kinase regulatory subunit CKS1
KEGG ortholog K02219
Symbol: CKS1

[Genes in model organisms]
Homo sapiens (human): CKS1B, CKS2
Mus musculus (house mouse): Gm6340, Cks1b, Cks1brt, Cks2
Drosophila melanogaster (fruit fly): Cks30A, Cks85A
Caenorhabditis elegans (nematode): cks-1, Y71G12B.27
Saccharomyces cerevisiae (budding yeast): CKS1
Arabidopsis thaliana (thale cress): CKS1, CKS2
Rattus norvegicus (rat): Cks2l1, 120102505, Cks2, Cks1b, Cks1l
Danio rerio (zebrafish): zgc:86839, cks1b, cks2
Schizosaccharomyces pombe (fission yeast): suc1
Oryza sativa japonica (Japanese rice): CKS1

[References]
Slotky M et al. The expression of the ubiquitin ligase subunit Cks1 in human breast cancer. Breast Cancer Res 7:R737-44 (2005) doi:10.1186/bcr1278
Tanaka F et al. Clinicopathological and biological significance of CDC28 protein kinase regulatory subunit 2 overexpression in human gastric cancer. Int J Oncol 39:361-72 (2011) doi:10.3892/ijo.2011.1056
Reynard GJ et al. Cks1 is required for G(1) cyclin-cyclin-dependent kinase activity in budding yeast. Mol Cell Biol 20:5858-64 (2000) doi:10.1128/MCB.20.16.5858-5864.2000
